triokinase
Rhea reaction RHEA:13941

Enzyme classification: EC 2.7.1.28, triokinase
Equation: D-glyceraldehyde + ATP = D-glyceraldehyde 3-phosphate + ADP + H(+)
Left side:
- D-glyceraldehyde: CHEBI:17378; formula C3H6O3, charge 0; SMILES O=C[C@H](O)CO
- ATP [ATP(4−)]: CHEBI:30616; formula C10H12N5O13P3, charge -4; SMILES Nc1ncnc2c1ncn2[C@@H]1O[C@H](COP(=O)([O-])OP(=O)([O-])OP(=O)([O-])[O-])[C@@H](O)[C@H]1O
Right side:
- D-glyceraldehyde 3-phosphate [D-glyceraldehyde 3-phosphate(2−)]: CHEBI:59776; formula C3H5O6P, charge -2; SMILES O=C[C@H](O)COP(=O)([O-])[O-]
- ADP [ADP(3−)]: CHEBI:456216; formula C10H12N5O10P2, charge -3; SMILES Nc1ncnc2c1ncn2[C@@H]1O[C@H](COP(=O)([O-])OP(=O)([O-])[O-])[C@@H](O)[C@H]1O
- H(+) [hydron]: CHEBI:15378; formula H, charge 1; SMILES [H+]
Reaction SMILES (left to right): [H]C(=O)[C@H](O)CO.NC1=NC=NC2=C1N=CN2[C@@H]1O[C@H](COP(=O)([O-])OP(=O)([O-])OP(=O)([O-])[O-])[C@@H](O)[C@H]1O>>[H]C(=O)[C@H](O)COP(=O)([O-])[O-].NC1=NC=NC2=C1N=CN2[C@@H]1O[C@H](COP(=O)([O-])OP(=O)([O-])[O-])[C@@H](O)[C@H]1O.[H+]
Status: approved, chemically balanced.
Gene Ontology function: GO:0050354 triokinase activity
Cross-references: Reactome R-HSA-70349.7; MetaCyc TRIOKINASE-RXN; KEGG R01059

Enzymes curated in Swiss-Prot (12 proteins, 10 organisms):
- Homo sapiens (Human): TKFC, Triokinase/FMN cyclase (Q3LXA3; experimental; PMID:32004446, PMID:4688871)
- Sus scrofa (Pig): TKFC, Triokinase/FMN cyclase (F1RKQ4; experimental; PMID:7831203)
- Bos taurus (Bovine): TKFC, Triokinase/FMN cyclase (Q58DK4)
- Dictyostelium discoideum (Social amoeba): dhak, Probable dihydroxyacetone kinase (Q55EE0)
- Komagataella pastoris (Yeast) (Pichia pastoris): DAK, Dihydroxyacetone kinase (O74192)
- Mus musculus (Mouse): Tkfc, Triokinase/FMN cyclase (Q8VC30)
- Pichia angusta (Yeast) (Hansenula polymorpha): DAK, Dihydroxyacetone kinase (O60017)
- Rattus norvegicus (Rat): Tkfc, Triokinase/FMN cyclase (Q4KLZ6)
- Saccharomyces cerevisiae (strain ATCC 204508 / S288c) (Baker's yeast): DAK2, Dihydroxyacetone kinase 2 (P43550); DAK1, Dihydroxyacetone kinase 1 (P54838)
- Schizosaccharomyces pombe (strain 972 / ATCC 24843) (Fission yeast): dak1, Dihydroxyacetone kinase 1 (O13902); dak2, Dihydroxyacetone kinase 2 (O74215)

Literature: PMID:4688871, PMID:24569995, PMID:16289032, PMID:7831203, PMID:5823111
